Cytochrome b-c1 complex subunit 7 (gene UQCRB, UniProt P14927, HMDBP00988, locus 8q22); also called Complex III subunit 7, Complex III subunit VII, QP-C, Ubiquinol-cytochrome c reductase complex 14 kDa protein

Organism: Homo sapiens
Type: enzyme
Location: Mitochondrion inner membrane
General function: Involved in ubiquinol-cytochrome-c reductase activity
Specific function: This is a component of the ubiquinol-cytochrome c reductase complex (complex III or cytochrome b-c1 complex), which is part of the mitochondrial respiratory chain. This component is involved in redox-linked proton pumping
Domains: UCR_14kD (PF02271)

Associated metabolites
QH2; Ubiquinone-1; Ubiquinone-2

Gene Ontology
Function: transmembrane transporter activity; substrate-specific transmembrane transporter activity; ion transmembrane transporter activity; cation transmembrane transporter activity; inorganic cation transmembrane transporter activity; monovalent inorganic cation transmembrane transporter activity; hydrogen ion transmembrane transporter activity; ubiquinol-cytochrome-c reductase activity; transporter activity
Process: metabolic process; cellular metabolic process; mitochondrial electron transport, ubiquinol to cytochrome c; generation of precursor metabolites and energy; electron transport chain; respiratory electron transport chain

References
PMID 15489334, PMID 19608861, PMID 3056408, PMID 2543413, PMID 2159470, PMID 12709789